Organism: Pediococcus pentosaceus ATCC 25745
Source: RegPrecise 3
Regulator type: RNA regulatory element
Size: 1 genes in 1 operons
Method: comparative genomics reconstruction; positions are relative to the first gene's start codon

Regulated operons:
Operon atcL
  Element: AATTGTAGACATGAG... at -173 (score 54.6)
  atcL (PEPE_1523): Calcium-transporting ATPase (EC 3.6.3.8)

Regulon: yybP-ykoY regulon
Regulator family: RF00080
Regulog: yybP-ykoY - Lactobacillaceae
